Curated chemical-gene interactions, Comparative Toxicogenomics Database
Organism: organism not stated

Interactions in context:
- the compound binds to and results in decreased activity of AR protein (PMID 17189428, 21843587)

Compound: hydroxyflutamide (MeSH C014290)
